Relations of Homo sapiens CDK7 in HumanCyc, through Pathway Commons
Pathway Commons derived these pairs by rule from the database's reactions. Any PMIDs belong to those reactions, and may not test the pair.

CDK7 catalyses a step that follows the step catalysed by OGA [PMID 11788610].